MNXR109410: cis-3-chloro-2-propene-1-ol:NAD+ oxidoreductase

Reaction: NADH (MNXM10) + H(+) (MNXM1) + cis-3-Chloroallyl aldehyde (MNXM6216) = cis-3-chloroprop-2-en-1-ol (MNXM5676) + NAD(+) (MNXM8)
Mass and charge balanced.
Compounds:
- NADH (MNXM10; chebi:57945), C21H27N7O14P2, charge -2, SMILES NC(=O)C1=CN([C@@H]2O[C@H](COP(=O)([O-])OP(=O)([O-])OC[C@H]3O[C@@H](N4C=NC5=C4N=CN=C5N)[C@H](O)[C@@H]3O)[C@@H](O)[C@H]2O)C=CC1
- H(+) (MNXM1; mnx:PROTON), H, charge 1, SMILES [H+]
- cis-3-Chloroallyl aldehyde (MNXM6216; chebi:80465), C3H3ClO, charge 0, SMILES O=C/C=C\Cl
- cis-3-chloroprop-2-en-1-ol (MNXM5676; chebi:28967), C3H5ClO, charge 0, SMILES OC/C=C\Cl
- NAD(+) (MNXM8; chebi:57540), C21H26N7O14P2, charge -1, SMILES NC(=O)C1=CC=C[N+]([C@@H]2O[C@H](COP(=O)([O-])OP(=O)([O-])OC[C@H]3O[C@@H](N4C=NC5=C4N=CN=C5N)[C@H](O)[C@@H]3O)[C@@H](O)[C@H]2O)=C1
EC numbers: 1.1.1.1 (alcohol dehydrogenase)

The same reaction in each source database:
- KEGG R05234 (cis-3-chloro-2-propene-1-ol:NAD+ oxidoreductase): cis-3-Chloro-2-propene-1-ol + NAD+ <=> cis-3-Chloroallyl aldehyde + NADH + H+
- ModelSEED rxn14089 (cis-3-chloro-2-propene-1-ol:NAD+ oxidoreductase; R05234; cis-3-Chloro-2-propene-1-ol:NAD+ oxidoreductase): NAD + cis-3-Chloro-2-propene-1-ol = NADH + H+ + cis-3-Chloroallyl aldehyde
